Dopaminergic synapse
Signed signalling graph, receptors to effectors. Organism: Homo sapiens.

dopamine activates (+) DRD5; DRD2; DRD1 CALY; DRD3
DRD2 activates (+) SLC6A3
SLC6A3 activates (+) Neurotransmitter transport
DRD2 inhibits (-) TH
TH activates (+) Catecholamine biosynthesis
DRD3 (any of DRD3, DRD4) activates (+) GNB5
DRD1 CALY activates (+) GNAQ; GNAL
DRD2 activates (+) GNB5; ARRB2 PPP2R3B
ARRB2 PPP2R3B (any of ARRB2, PPP2R3B, PPP2R3C, PPP2CA, PPP2CB, PPP2R1A, PPP2R1B, PPP2R2A, PPP2R2B, PPP2R2C, PPP2R3A, PPP2R5A, PPP2R5B, PPP2R5C, PPP2R5D, PPP2R5E, PPP2R2D) inhibits (-) AKT3
AKT3 (any of AKT3, AKT1, AKT2) inhibits (-) GSK3A
GSK3A (any of GSK3A, GSK3B) activates (+) CLOCK ARNTL
GSK3A (any of GSK3A, GSK3B) inhibits (-) KIF5A GRIA1; GRIN2A
CLOCK ARNTL activates (+) Biological rhythms
GNB5 (any of GNB5, GNAI1, GNAI2, GNAI3, GNAO1, GNB1, GNB2, GNB3, GNG3, GNG4, GNG5, GNG7, GNG10, GNG11, GNGT1, GNGT2, GNG13, GNG2, GNG12, GNB4, GNG8) activates (+) PLCB1; KCNJ3
GNB5 (any of GNB5, GNAI1, GNAI2, GNAI3, GNAO1, GNB1, GNB2, GNB3, GNG3, GNG4, GNG5, GNG7, GNG10, GNG11, GNGT1, GNGT2, GNG13, GNG2, GNG12, GNB4, GNG8) inhibits (-) ADCY5; CACNA1A; SCN1A
CACNA1A (any of CACNA1A, CACNA1B) activates (+) Voltage-gated channel
KCNJ3 (any of KCNJ3, KCNJ5, KCNJ6, KCNJ9) activates (+) Voltage-gated channel
DRD5 activates (+) GNAQ; GNAL
GNAL (any of GNAL, GNAS) activates (+) ADCY5
ADCY5 activates (+) 3',5'-cyclic AMP
3',5'-cyclic AMP activates (+) PRKACA
PRKACA (any of PRKACA, PRKACB, PRKACG) activates (+) CREB3; PPP1R1B; MAPK14; CACNA1C; KIF5A GRIA1; GRIN2A
PRKACA (any of PRKACA, PRKACB, PRKACG) inhibits (-) SCN1A
SCN1A activates (+) Voltage-gated channel
MAPK14 (any of MAPK14, MAPK8, MAPK11, MAPK9, MAPK10, MAPK13, MAPK12) activates (+) FOS
GNAQ activates (+) PLCB1
PLCB1 (any of PLCB1, PLCB2, PLCB3, PLCB4) activates (+) 1D-myo-inositol 1,4,5-trisphosphate; diglyceride
diglyceride activates (+) PRKCA
1D-myo-inositol 1,4,5-trisphosphate activates (+) ITPR1
ITPR1 (any of ITPR1, ITPR2, ITPR3) activates (+) calcium atom
calcium atom activates (+) PRKCA; CREB3; CALML6
CALML6 (any of CALML6, CALML5, CALM1, CALM2, CALM3, CALML3) activates (+) PPP3CA; CAMK2A
CAMK2A (any of CAMK2A, CAMK2B, CAMK2D, CAMK2G) activates (+) Neurogenesis
PPP3CA (any of PPP3CA, PPP3CB, PPP3CC) inhibits (-) PPP1R1B; CACNA1C
PPP1R1B inhibits (-) PPP1CA
PPP1CA (any of PPP1CA, PPP1CB, PPP1CC) inhibits (-) CACNA1C; KIF5A GRIA1; GRIN2A
GRIN2A (any of GRIN2A, GRIN2B) activates (+) Ion channel
KIF5A GRIA1 (any of KIF5A, KIF5B, KIF5C, GRIA1, GRIA2, GRIA3, GRIA4) activates (+) Transport / Ion channel
CACNA1C (any of CACNA1C, CACNA1D) activates (+) Voltage-gated channel
CREB3 (any of CREB3, CREB1, ATF2, ATF6B, CREB3L4, ATF4, CREB3L2, CREB3L3, CREB3L1, CREB5) activates (+) Unfolded protein response / Biological rhythms / Transcription regulation
PRKCA (any of PRKCA, PRKCB, PRKCG) activates (+) FOS

Genes (123): ADCY5, AKT1, AKT2, AKT3, ARRB2, ATF2, ATF4, ATF6B, BMAL1, CACNA1A, CACNA1B, CACNA1C, CACNA1D, CALM1, CALM2, CALM3, CALML3, CALML5, CALML6, CALY, CAMK2A, CAMK2B, CAMK2D, CAMK2G, CLOCK, CREB1, CREB3, CREB3L1, CREB3L2, CREB3L3, CREB3L4, CREB5, DRD1, DRD2, DRD3, DRD4, DRD5, FOS, GNAI1, GNAI2, GNAI3, GNAL, GNAO1, GNAQ, GNAS, GNB1, GNB2, GNB3, GNB4, GNB5, GNG10, GNG11, GNG12, GNG13, GNG2, GNG3, GNG4, GNG5, GNG7, GNG8, GNGT1, GNGT2, GRIA1, GRIA2, GRIA3, GRIA4, GRIN2A, GRIN2B, GSK3A, GSK3B, ITPR1, ITPR2, ITPR3, KCNJ3, KCNJ5, KCNJ6, KCNJ9, KIF5A, KIF5B, KIF5C, MAPK10, MAPK11, MAPK12, MAPK13, MAPK14, MAPK8, MAPK9, PLCB1, PLCB2, PLCB3, PLCB4, PPP1CA, PPP1CB, PPP1CC, PPP1R1B, PPP2CA, PPP2CB, PPP2R1A, PPP2R1B, PPP2R2A, PPP2R2B, PPP2R2C, PPP2R2D, PPP2R3A, PPP2R3B, PPP2R3C, PPP2R5A, PPP2R5B, PPP2R5C, PPP2R5D, PPP2R5E, PPP3CA, PPP3CB, PPP3CC, PRKACA, PRKACB, PRKACG, PRKCA, PRKCB, PRKCG, SCN1A, SLC6A3, TH